RHEA:84035: an N(4)-{beta-D-Gal-(1->4)-beta-D-GlcNAc-(1->2)-alpha-D-Man-(1->3)-[beta-D-GlcNAc-(1->4)]-[beta-D-Gal-(1->4)-beta-D-GlcNAc-(1->2)-alpha-D-Man-(1->6)]-beta-D-Man-(1->4)-beta-D-GlcNAc-(1->4)-[alpha-L-Fuc-(1->6)]-beta-D-GlcNAc}-L-asparaginyl-[protein] + CMP-N-acetyl-beta-neuraminate = an N(4)-{alpha-Neu5Ac-(2->6)-beta-D-Gal-(1->4)-beta-D-GlcNAc-(1->2)-alpha-D-Man-(1->3)-[beta-D-GlcNAc-(1->4)]-[beta-D-Gal-(1->4)-beta-D-GlcNAc-(1->2)-alpha-D-Man-(1->6)]-beta-D-Man-(1->4)-beta-D-GlcNAc-(1->4)-[alpha-L-Fuc-(1->6)]-beta-D-GlcNAc}-L-asparaginyl-[protein] + CMP + H(+)

Participants:
- an N(4)-{beta-D-Gal-(1->4)-beta-D-GlcNAc-(1->2)-alpha-D-Man-(1->3)-[beta-D-GlcNAc-(1->4)]-[beta-D-Gal-(1->4)-beta-D-GlcNAc-(1->2)-alpha-D-Man-(1->6)]-beta-D-Man-(1->4)-beta-D-GlcNAc-(1->4)-[alpha-L-Fuc-(1->6)]-beta-D-GlcNAc}-L-asparaginyl-[protein]: GENERIC:20266; reactive part an N(4)-{beta-D-Gal-(1->4)-beta-D-GlcNAc-(1->2)-alpha-D-Man-(1->3)-[beta-D-GlcNAc-(1->4)]-[beta-D-Gal-(1->4)-beta-D-GlcNAc-(1->2)-alpha-D-Man-(1->6)]-beta-D-Man-(1->4)-beta-D-GlcNAc-(1->4)-[alpha-L-Fuc-(1->6)]-beta-D-GlcNAc}-L-Asn residue (CHEBI:233506)
- CMP-N-acetyl-beta-neuraminate [CMP-N-acetyl-β-neuraminate(2−)]: CHEBI:57812; formula C20H29N4O16P, charge -2; SMILES CC(=O)N[C@H]1[C@H]([C@H](O)[C@H](O)CO)O[C@](OP(=O)([O-])OC[C@H]2O[C@@H](n3ccc(N)nc3=O)[C@H](O)[C@@H]2O)(C(=O)[O-])C[C@@H]1O
- an N(4)-{alpha-Neu5Ac-(2->6)-beta-D-Gal-(1->4)-beta-D-GlcNAc-(1->2)-alpha-D-Man-(1->3)-[beta-D-GlcNAc-(1->4)]-[beta-D-Gal-(1->4)-beta-D-GlcNAc-(1->2)-alpha-D-Man-(1->6)]-beta-D-Man-(1->4)-beta-D-GlcNAc-(1->4)-[alpha-L-Fuc-(1->6)]-beta-D-GlcNAc}-L-asparaginyl-[protein]: GENERIC:20289; reactive part an N(4)-{alpha-Neu5Ac-(2->6)-beta-D-Gal-(1->4)-beta-D-GlcNAc-(1->2)-alpha-D-Man-(1->3)-[beta-D-GlcNAc-(1->4)]-[beta-D-Gal-(1->4)-beta-D-GlcNAc-(1->2)-alpha-D-Man-(1->6)]-beta-D-Man-(1->4)-beta-D-GlcNAc-(1->4)-[alpha-L-Fuc-(1->6)]-beta-D-GlcNAc}-L-Asn residue (CHEBI:233503)
- CMP [cytidine 5'-monophosphate(2−)]: CHEBI:60377; formula C9H12N3O8P, charge -2; SMILES Nc1ccn([C@@H]2O[C@H](COP(=O)([O-])[O-])[C@@H](O)[C@H]2O)c(=O)n1
- H(+) [hydron]: CHEBI:15378; formula H, charge 1; SMILES [H+]
Reaction SMILES (left to right): *N[C@@H](CC(=O)N[C@@H]1O[C@H](CO[C@]2([H])O[C@@H](C)[C@@H](O)[C@@H](O)[C@@H]2O)[C@@H](O[C@@H]2O[C@H](CO)[C@@H](O[C@@H]3O[C@H](CO[C@H]4O[C@H](CO)[C@@H](O)[C@H](O)[C@@H]4O[C@@H]4O[C@H](CO)[C@@H](O[C@@H]5O[C@H](CO)[C@H](O)[C@H](O)[C@H]5O)[C@H](O)[C@H]4NC(C)=O)[C@@H](O[C@@H]4O[C@H](CO)[C@@H](O)[C@H](O)[C@H]4NC(C)=O)[C@H](O[C@H]4O[C@H](CO)[C@@H](O)[C@H](O)[C@@H]4O[C@@H]4O[C@H](CO)[C@@H](O[C@@H]5O[C@H](CO)[C@H](O)[C@H](O)[C@H]5O)[C@H](O)[C@H]4NC(C)=O)[C@@H]3O)[C@H](O)[C@H]2NC(C)=O)[C@H](O)[C@H]1NC(C)=O)C(*)=O.[H][C@@]1([C@H](O)[C@H](O)CO)O[C@](OP(=O)([O-])OC[C@H]2O[C@@H](N3C=CC(N)=NC3=O)[C@H](O)[C@@H]2O)(C(=O)[O-])C[C@H](O)[C@H]1NC(C)=O>>*N[C@@H](CC(=O)N[C@@H]1O[C@H](CO[C@]2([H])O[C@@H](C)[C@@H](O)[C@@H](O)[C@@H]2O)[C@@H](O[C@@H]2O[C@H](CO)[C@@H](O[C@@H]3O[C@H](CO[C@H]4O[C@H](CO)[C@@H](O)[C@H](O)[C@@H]4O[C@@H]4O[C@H](CO)[C@@H](O[C@@H]5O[C@H](CO)[C@H](O)[C@H](O)[C@H]5O)[C@H](O)[C@H]4NC(C)=O)[C@@H](O[C@@H]4O[C@H](CO)[C@@H](O)[C@H](O)[C@H]4NC(C)=O)[C@H](O[C@H]4O[C@H](CO)[C@@H](O)[C@H](O)[C@@H]4O[C@@H]4O[C@H](CO)[C@@H](O[C@@H]5O[C@H](CO[C@]6(C(=O)[O-])C[C@H](O)[C@@H](NC(C)=O)[C@]([H])([C@H](O)[C@H](O)CO)O6)[C@H](O)[C@H](O)[C@H]5O)[C@H](O)[C@H]4NC(C)=O)[C@@H]3O)[C@H](O)[C@H]2NC(C)=O)[C@H](O)[C@H]1NC(C)=O)C(*)=O.NC1=NC(=O)N([C@@H]2O[C@H](COP(=O)([O-])[O-])[C@@H](O)[C@H]2O)C=C1.[H+]
Status: approved, chemically balanced.

Enzymes curated in Swiss-Prot (3 proteins, 3 organisms):
- Homo sapiens (Human): ST6GAL1, Beta-galactoside alpha-2,6-sialyltransferase 1 (P15907; physiological direction left-to-right; experimental; PMID:36280670, PMID:37632720)
- Mus musculus (Mouse): St6gal1, Beta-galactoside alpha-2,6-sialyltransferase 1 (Q64685; physiological direction left-to-right; by similarity)
- Rattus norvegicus (Rat): St6gal1, Beta-galactoside alpha-2,6-sialyltransferase 1 (P13721; physiological direction left-to-right; by similarity)

Literature: PMID:36280670, PMID:37620302, PMID:37632720, PMID:35393560
